Reaction: 1,2-Diacyl-sn-glycerol(16:1(9Z)/20:5(5Z,8Z,11Z,14Z,17Z)) + (5Z,8Z,11Z,14Z)-eicosatetraenoate = Triacylglycerol (16:1(9Z)/20:5(5Z,8Z,11Z,14Z,17Z)/20:4(5Z,8Z,11Z,14Z)) + H2O
Not balanced or not checked.
Compounds:
- 1,2-Diacyl-sn-glycerol(16:1(9Z)/20:5(5Z,8Z,11Z,14Z,17Z)) (MNXM1091529; biggM:12dgr1619Z205n3)
- (5Z,8Z,11Z,14Z)-eicosatetraenoate (MNXM1107770; chebi:32395), C20H31O2, charge -1, SMILES CCCCC/C=C\C/C=C\C/C=C\C/C=C\CCCC(=O)[O-]
- Triacylglycerol (16:1(9Z)/20:5(5Z,8Z,11Z,14Z,17Z)/20:4(5Z,8Z,11Z,14Z)) (MNXM1094209; biggM:tag1619Z205n3204n6)
- H2O (WATER; mnx:WATER), H2O, charge 0, SMILES [H]O[H]

The same reaction in each source database:
- BiGG: H+ + Arachidonic acid + 1,2-Diacyl-sn-glycerol(16:1(9Z)/20:5(5Z,8Z,11Z,14Z,17Z)) = H2O H2O + Triacylglycerol (16:1(9Z)/20:5(5Z,8Z,11Z,14Z,17Z)/20:4(5Z,8Z,11Z,14Z))

Names: Triacylglycerol acylhydrolase (16:1(9Z)/20:5(5Z,8Z,11Z,14Z,17Z)/20:4(5Z,8Z,11Z,14Z))

Source identifiers: BiGG TAGAH_HDE_EPA_ARA_c
MetaNetX MNXR162825
